MNXR114581: 2'''-N-acetyl-6'''-deamino-6'''-hydroxyparomomycin-II hydrolase (acetate-forming)

Reaction: H(+) + acetate + 6'''-Deamino-6'''-hydroxyparomomycin II = 2'''-N-Acetyl-6'''-deamino-6'''-hydroxyparomomycin II + H2O
Mass and charge balanced.
Compounds:
- H(+) (MNXM1; mnx:PROTON), H, charge 1, SMILES [H+]
- acetate (MNXM26; chebi:30089), C2H3O2, charge -1, SMILES CC(=O)[O-]
- 6'''-Deamino-6'''-hydroxyparomomycin II (MNXM97415; chebi:190275), C23H44N4O15, charge 0, SMILES N[C@H]1[C@@H](O[C@H]2[C@H](O[C@@H]3O[C@H](CO)[C@@H](O[C@H]4O[C@H](CO)[C@@H](O)[C@H](O)[C@H]4N)[C@H]3O)[C@@H](O)[C@H](N)C[C@@H]2N)O[C@H](CO)[C@@H](O)[C@@H]1O
- 2'''-N-Acetyl-6'''-deamino-6'''-hydroxyparomomycin II (MNXM97376; chebi:190268), C25H46N4O16, charge 0, SMILES CC(=O)N[C@H]1[C@@H](O[C@H]2[C@@H](O)[C@H](O[C@@H]3[C@@H](O)[C@H](N)C[C@H](N)[C@H]3O[C@H]3O[C@H](CO)[C@@H](O)[C@H](O)[C@H]3N)O[C@@H]2CO)O[C@H](CO)[C@@H](O)[C@@H]1O
- H2O (WATER; mnx:WATER), H2O, charge 0, SMILES [H]O[H]
EC numbers: 3.5.1; 3.5.1.-

The same reaction in each source database:
- KEGG R11283 (2'''-N-acetyl-6'''-deamino-6'''-hydroxyparomomycin-II hydrolase (acetate-forming)): 2'''-N-Acetyl-6'''-deamino-6'''-hydroxyparomomycin II + H2O <=> 6'''-Deamino-6'''-hydroxyparomomycin II + Acetate
- MetaCyc RXN-13210: 2'''-acetyl-6'''-hydroxyparomomycin + H2O => 6'''-hydroxyparomomycin + acetate
- ModelSEED rxn23470 (2'''-acetyl-6'''-hydroxyparomomycin deacetylase; RXN-13210.c): H2O + 2'''-acetyl-6'''-hydroxyparomomycin = Acetate + 6'''-hydroxyparomomycin
